MNXR102895: PLA2 2 20 4 20 4

Reaction: (5Z,8Z,11Z,14Z)-eicosatetraenoate + Lpchol hs 20 4 = Pchol hs 20 4 20 4 + H2O
Not balanced or not checked.
Compounds:
- (5Z,8Z,11Z,14Z)-eicosatetraenoate (MNXM1107770; chebi:32395), C20H31O2, charge -1, SMILES CCCCC/C=C\C/C=C\C/C=C\C/C=C\CCCC(=O)[O-]
- Lpchol hs 20 4 (MNXM148330; biggM:lpchol_hs_20_4)
- Pchol hs 20 4 20 4 (MNXM147587; biggM:pchol_hs_20_4_20_4)
- H2O (WATER; mnx:WATER), H2O, charge 0, SMILES [H]O[H]

The same reaction in each source database:
- BiGG PLA2_2_20_4_20_4 (PLA2 2 20 4 20 4): H+ + Arachidonic acid + Lpchol hs 20 4[c] = H2O H2O + Pchol hs 20 4 20 4[c]
